Kerosene
Rattus norvegicus, Comparative Toxicogenomics Database, MeSH D007648

Interactions in context:
- [Kerosene co-treated with Asbestos, Serpentine] results in increased activity of G6PD protein (PMID 9177657)
- [Dichlorvos co-treated with cyfluthrin co-treated with Xylenes co-treated with Kerosene] affects the expression of IFNG protein (PMID 12838427)
- [Dichlorvos co-treated with cyfluthrin co-treated with Xylenes co-treated with Kerosene] results in increased expression of SCGB1A1 protein (PMID 12838427)
